# References for The DUF3374 Electron Transport-associated Porin (ETPorin) Family (TC 1.B.78)

Beckwith, C.R., M.J. Edwards, M. Lawes, L. Shi, J.N. Butt, D.J. Richardson, and T.A. Clarke. (2015). Characterization of MtoD from Sideroxydans lithotrophicus: a cytochrome c electron shuttle used in lithoautotrophic growth. Front Microbiol 6: 332.
Wee, S.K., J.L. Burns, and T.J. DiChristina. (2014). Identification of a molecular signature unique to metal-reducing Gammaproteobacteria. FEMS Microbiol. Lett. 350: 90-99.